MNXR167350: reaction in the MetaNetX namespace

Reaction: (9Z)-octadecenoyl-CoA + 1-(9Z-octadecenoyl)-sn-glycero-3-phospho-(1'-sn-glycerol) = CoA + 1,2-di-(9Z-octadecenoyl)-sn-glycero-3-phospho-(1'-sn-glycerol)
Mass and charge balanced.
Compounds:
- (9Z)-octadecenoyl-CoA (MNXM1364155; chebi:57387), C39H64N7O17P3S, charge -4, SMILES CCCCCCCC/C=C\CCCCCCCC(=O)SCCNC(=O)CCNC(=O)[C@H](O)C(C)(C)COP(=O)([O-])OP(=O)([O-])OC[C@H]1O[C@@H](N2C=NC3=C2N=CN=C3N)[C@H](O)[C@@H]1OP(=O)([O-])[O-]
- 1-(9Z-octadecenoyl)-sn-glycero-3-phospho-(1'-sn-glycerol) (MNXM739930; chebi:72828), C24H46O9P, charge -1, SMILES CCCCCCCC/C=C\CCCCCCCC(=O)OC[C@@H](O)COP(=O)([O-])OC[C@@H](O)CO
- CoA (MNXM727276; chebi:57287), C21H32N7O16P3S, charge -4, SMILES CC(C)(COP(=O)([O-])OP(=O)([O-])OC[C@H]1O[C@@H](N2C=NC3=C2N=CN=C3N)[C@H](O)[C@@H]1OP(=O)([O-])[O-])[C@@H](O)C(=O)NCCC(=O)NCCS
- 1,2-di-(9Z-octadecenoyl)-sn-glycero-3-phospho-(1'-sn-glycerol) (MNXM73867; chebi:75163), C42H78O10P, charge -1, SMILES CCCCCCCC/C=C\CCCCCCCC(=O)OC[C@H](COP(=O)([O-])OC[C@@H](O)CO)OC(=O)CCCCCCC/C=C\CCCCCCCC

The same reaction in each source database:
- Rhea 37651: 1-(9Z-octadecenoyl)-sn-glycero-3-phospho-(1'-sn-glycerol) + (9Z)-octadecenoyl-CoA = 1,2-di-(9Z-octadecenoyl)-sn-glycero-3-phospho-(1'-sn-glycerol) + CoA
